L-isoleucine 4-hydroxylase
EC 1.14.11.45
Class: Oxidoreductases > Acting on paired donors, with incorporation or reduction of molecular oxygen > With 2-oxoglutarate as one donor, and incorporation of one atom of oxygen into each donor
Systematic name: L-isoleucine,2-oxoglutarate:oxygen oxidoreductase (4-hydroxylating)
Also called: ido (gene name)

Reaction
L-isoleucine + 2-oxoglutarate + O2 = (4S)-4-hydroxy-L-isoleucine + succinate + CO2

Reactions in KEGG
L-Isoleucine + 2-Oxoglutarate + Oxygen <=> (4S)-4-Hydroxy-L-isoleucine + Succinate + CO2 (R10723)

Substrates
L-isoleucine; 2-oxoglutarate; O2

Products
(4S)-4-hydroxy-L-isoleucine; succinate; CO2

Comment
The enzyme, characterized from the bacterium Bacillus thuringiensis, can also catalyse the hydroxylation of L-leucine, L-norvaline, L-norleucine, and L-allo-isoleucine, as well as the sulfoxidation of L-methionine, L-ethionine, S-methyl-L-cysteine, S-ethyl-L-cysteine, and S-allyl-L-cysteine.

Orthologs
L-isoleucine 4-hydroxylase (ido, K20418)

History
EC 1.14.11.45 created 2014

References
Kodera T et al. A novel l-isoleucine hydroxylating enzyme, l-isoleucine dioxygenase from Bacillus thuringiensis, produces (2S,3R,4S)-4-hydroxyisoleucine. Biochem Biophys Res Commun 390:506-10 (2009) PMID:19850012
Hibi M et al. Characterization of Bacillus thuringiensis L-isoleucine dioxygenase for production of useful amino acids. Appl Environ Microbiol 77:6926-30 (2011) PMID:21821743
Hibi M et al. Enzymatic synthesis of chiral amino acid sulfoxides by Fe(II)/alpha ketoglutarate-dependent dioxygenase. Tetrahedron Asym 24:990-994 (2013)
